# IRF4
Type: protein
Organism: Homo sapiens
Identifier: Q15306
Protein name: Interferon regulatory factor 4

Curated causal relations that act on it:
1. ROCK2 (Rho-associated protein kinase 2) up-regulates IRF4 by phosphorylation at Ser448 (HRSIRHSsIQE), Ser447 (YHRSIRHsSIQE).
  Evidence (PMID 20697158; Homo sapiens, T-lymphocyte): Carock2 phosphorylated irf4 at either of 2 distinct phosphorylation sites, s446 and s447 / rock2-mediated phosphorylation of irf4 regulated the synthesis of il-17 and il-21 and the differentiation of th17 cells.
2. SRC (Proto-oncogene tyrosine-protein kinase Src) up-regulates the activity of IRF4 by phosphorylation.
  Evidence (PMID 23804646; Homo sapiens): Further, we show here that c-Src dramatically stimulates IRF4 phosphorylation and activity and that Y61 and Y124 are two key sites responding to c-Src-mediated activation. We have further shown that inhibition of c-Src activity reduces p-IRF4(Y121/124) and significantly represses transcription of the IRF4 target B cell integration cluster in Epstein-Barr virus-transformed cells.
3. KDM6B (Lysine-specific demethylase 6B) increases the expression of IRF4 by transcriptional regulation.
  Evidence (PMID 22025054; Homo sapiens, macrophage): JMJD3 seems to function by controlling expression of the transcription factor IRF4, which in turn is required for M2 polarization of macrophages in vitro and in vivo. Although this pathway is strongly supported by genetic.
4. NOD2 (Nucleotide-binding oligomerization domain-containing protein 2) increases the expression of IRF4 by transcriptional regulation (indirect).
  Evidence (PMID 24670424; Homo sapiens, HEK-293T cell): NOD2 activation results in increased interferon regulatory factor 4 (IRF4) expression
5. PELI3 (E3 ubiquitin-protein ligase pellino homolog 3) down-regulates the activity of IRF4 by ubiquitination at Lys48 (LVWENEEkSIFRIPW).
  Evidence (PMID 37341064; Homo sapiens, HEK-293-TrkB cell): Peli3 induces the degradation of IRF4 through K48‐mediated ubiquitination  To detect the direct interaction of Peli3 and IRF4, Peli3 and IRF4 DNA constructs were transfected into HEK293 cells.